Hhip (MGI:MGI:1341847)
GO-CAM causal activity model. Organism: Mus musculus.

Annotated activities:
- Hhip acts causally upstream of or within neuroblast proliferation (occurs in neural tube lateral wall; acts on population of neuroblast (sensu Vertebrata)) [genetic interaction: PMID 15576403]
- Hhip acts causally upstream of or within epithelial tube branching involved in lung morphogenesis [mutant phenotype: PMID 12569124]
- Hhip acts causally upstream of or within neuroblast proliferation (occurs in neural tube floor plate; acts on population of neuroblast (sensu Vertebrata)) [genetic interaction: PMID 15576403]
- Hhip acts causally upstream of or within signal transduction [direct assay: PMID 10050855]
- Hhip acts causally upstream of or within negative regulation of smoothened signaling pathway [direct assay: PMID 10050855]
- Hhip acts causally upstream of or within dorsal/ventral pattern formation (occurs in neural tube; occurs in CNS neuron (sensu Vertebrata)) [genetic interaction: PMID 15576403]
- Hhip acts causally upstream of or within regulation of fibroblast growth factor receptor signaling pathway [mutant phenotype: PMID 12569124]
- Hhip acts causally upstream of or within animal organ morphogenesis [mutant phenotype: PMID 12917290]
- Hhip has protein binding; input Ihh [physical interaction: PMID 10050855]
- Hhip has protein binding; input Dhh [physical interaction: PMID 10050855]
- Hhip has protein binding; input Shh [physical interaction: PMID 10050855]
Other statements:
- Hhip (located in cell surface) [direct assay: PMID 15576403]
- Hhip (located in plasma membrane) [direct assay: PMID 10050855]